Candidate Homo sapiens genes, from OCR of the figure and alias matching: C9, C1QA, C7, C8G, C1QC, C1R, C8B, C1S, C6, C8A, C5, C1QB

Caption: Schematic illustration of the basic humoral and cellular elements that evoke tumour cytolysis in the context of monoclonal antibody (mAb)-based cancer immunotherapy. Direct tumour cell elimination is achieved by (i) complement-dependent cytotoxicity (CDC) and (ii) antibody-dependent cell-mediated cytotoxicity (ADCC) and complement-dependent phagocytosis elicited upon targeting of tumour antigens by clinically available therapeutic mAbs. Tumour-targeted mAbs known to elicit complement-mediated cytolytic responses include the anti-CD20 mAbs rituximab and ofatumumab in B cell lymphomas and chronic lymphocytic leukaemia. Targeting of tumour cells by therapeutic mAbs triggers complement activation via the classical pathway. Binding of C1q to the Fc portion of these antibodies leads to the assembly of the active C1 complex (C1q, C1r and C1s), which acquires proteolytic activity over complement components, initiating the cascade. Complement activation leads to tumour cell opsonization by C3-derived opsonins (C3b, iC3b and C3dg) and the generation of potent pro-inflammatory mediators (C3a and C5a), which in turn recruit and activate immune cells with phagocytic properties (neutrophils and macrophages). Downstream activation of terminal complement components results in the assembly of the pore-forming membrane attack complex (MAC), or C5b–C9, on the tumour cell membrane. The anaphylatoxin C5a is known to upregulate activating Fcγ receptors (FcγRs) on phagocytic cells, priming them for enhanced phagocytosis and increasing the magnitude of the tumour cytolytic response. C3-derived fragments (C3b, iC3b and C3dg) on tumour cells bind to CR3 and/or CR4 complement receptors on phagocytes, thus augmenting the FcγR-dependent phagocytic uptake of opsonized tumour cells.
Paper: Complement in cancer: untangling an intricate relationship. Edimara S. Reis, et al. Nat Rev Immunol. ;18(1):5-18. PMC5816344, F1
Pathway figure: Complement in cancer: untangling an intricate relationship
